L-methionine biosynthesis via de novo pathway in Salmonella choleraesuis (strain SC-B67)

Class: Amino-acid biosynthesis

Sub-pathway: L-methionine from L-homocysteine (MetE route)
Step 1 of 1: 5-methyltetrahydropteroyltriglutamate--homocysteine methyltransferase, gene metE (SCH_3864), UniProt Q57HP2, EC 2.1.1.14
  5-methyltetrahydropteroyltri-L-glutamate + L-homocysteine = tetrahydropteroyltri-L-glutamate + L-methionine [RHEA:21196]
  Cofactors: Zn(2+)
  Evidence for the pathway: by sequence model

Sub-pathway: O-succinyl-L-homoserine from L-homoserine
Step 1 of 1: Homoserine O-succinyltransferase, gene metAS (SCH_4061), UniProt Q57H45, EC 2.3.1.46
  L-homoserine + succinyl-CoA = O-succinyl-L-homoserine + CoA [RHEA:22008]
  Location: Cytoplasm
  Function: Transfers a succinyl group from succinyl-CoA to L-homoserine, forming succinyl-L-homoserine.
  Evidence for the pathway: by sequence model
